# COQ7, coenzyme Q7 homolog, ubiquinone (yeast) (Macaca mulatta)

Lipid-related gene in the LIPID MAPS Proteome Database (LMP013937). Gene ID 693931. UniProt F7HMG3.

Alternate names: coenzyme Q7 homolog, ubiquinone (yeast);
Map Location: chromosome:20
KEGG pathways: Metabolic pathways; Ubiquinone and other terpenoid-quinone biosynthesis; Ubiquinone biosynthesis, eukaryotes, 4-hydroxybenzoate => ubiquinone
GO process: oxidation-reduction process (IEA); ubiquinone biosynthetic process (IEA)
Domains: Ferritin-like superfamily; Ferritin-related; Ubiquinone biosynthesis protein Coq7